Sco-GEM: propane degradation II
Organism: Streptomyces coelicolor A3(2)
1 reaction and 1 gene.
The model file names no subsystems; reactions are grouped by the subsystem or pathway that their identifiers have in BiGG, VMH, KEGG or MetaCyc, so a group may be only a fragment of its pathway.

1. acetone 1-monooxygenase (AC1MO)
   Acetone + H+ + Nicotinamide adenine dinucleotide - reduced + O2 => Acetol cytosol + H2O + Nicotinamide adenine dinucleotide  (cytoplasm)
   Genes: G_SCO0103 [SCO0103]